One subsystem of rhto, a genome-scale metabolic model of Rhodotorula toruloides: 33 reactions and 31 genes.

1. alanyl-tRNA synthetase, EC 6.1.1.7
   ATP + L-alanine + tRNA(Ala) => Ala-tRNA(Ala) + AMP + diphosphate  (cytoplasm)
   Genes: RHTO_06064
   Note: Included by getModelFromHomology

2. amidase, EC 6.3.5.7
   4-guanidinobutanamide + H2O => 4-guanidinobutanoic acid + ammonium  (cytoplasm)
   Genes: RHTO_05040
   Note: Included by getModelFromHomology

3. arginyl-tRNA synthetase, EC 6.1.1.19
   ATP + L-arginine + tRNA(Arg) => AMP + Arg-tRNA(Arg) + diphosphate  (cytoplasm)
   Genes: RHTO_02671
   Note: Included by getModelFromHomology

4. arginyl-tRNA synthetase, EC 6.1.1.19
   ATP + L-arginine + tRNA(Arg) => AMP + Arg-tRNA(Arg) + diphosphate  (mitochondrion)
   Genes: RHTO_02671
   Note: Included by getModelFromHomology

5. Asparaginyl-tRNA synthetase, EC 6.1.1.22
   ATP + L-asparagine + tRNA(Asn) => AMP + Asn-tRNA(Asn) + diphosphate  (cytoplasm)
   Genes: RHTO_04575
   Note: Included by getModelFromHomology

6. asparaginyl-tRNA synthetase, miotchondrial, EC 6.1.1.22
   ATP + L-asparagine + tRNA(Asn) => AMP + Asn-tRNA(Asn) + diphosphate  (mitochondrion)
   Genes: RHTO_02304
   Note: Included by getModelFromHomology

7. Aspartyl-tRNA synthetase, EC 6.1.1.12
   ATP + L-aspartate + tRNA(Asp) => AMP + Asp-tRNA(Asp) + diphosphate  (cytoplasm)
   Genes: RHTO_01051
   Note: Included by getModelFromHomology

8. cysteinyl-tRNA synthetase, EC 6.1.1.16
   ATP + L-cysteine + tRNA(Cys) => AMP + Cys-tRNA(Cys) + diphosphate  (cytoplasm)
   Genes: RHTO_07717
   Note: Included by getModelFromHomology

9. glutaminyl-tRNA synthetase, EC 6.1.1.18
   ATP + L-glutamine + tRNA(Gln) => AMP + diphosphate + Gln-tRNA(Gln)  (cytoplasm)
   Genes: RHTO_04465
   Note: Included by getModelFromHomology

10. glutamyl-tRNA synthetase, EC 6.1.1.17
   ATP + L-glutamate + tRNA(Glu) => AMP + diphosphate + Glu-tRNA(Glu)  (cytoplasm)
   Genes: RHTO_03621 or RHTO_04465 or RHTO_08040
   Note: Included by getModelFromHomology

11. glutamyl-tRNA synthetase, EC 6.1.1.17
   ATP + L-glutamate + tRNA(Glu) => AMP + diphosphate + Glu-tRNA(Glu)  (mitochondrion)
   Genes: RHTO_08004
   Note: Included by getModelFromHomology

12. glycyl-tRNA synthetase, EC 6.1.1.14
   ATP + L-glycine + tRNA(Gly) => AMP + diphosphate + Gly-tRNA(Gly)  (cytoplasm)
   Genes: RHTO_03126
   Note: Included by getModelFromHomology

13. histidyl-tRNA synthetase, EC 6.1.1.21
   ATP + L-histidine + tRNA(His) => AMP + diphosphate + His-tRNA(His)  (cytoplasm)
   Genes: RHTO_00221
   Note: Included by getModelFromHomology

14. histidyl-tRNA synthetase, EC 6.1.1.21
   ATP + L-histidine + tRNA(His) => AMP + diphosphate + His-tRNA(His)  (mitochondrion)
   Genes: RHTO_00221
   Note: Included by getModelFromHomology

15. isoleucyl-tRNA synthetase, EC 6.1.1.5
   ATP + L-isoleucine + tRNA(Ile) => AMP + diphosphate + Ile-tRNA(Ile)  (cytoplasm)
   Genes: RHTO_04405
   Note: Included by getModelFromHomology

16. isoleucyl-tRNA synthetase, EC 6.1.1.5
   ATP + L-isoleucine + tRNA(Ile) => AMP + diphosphate + Ile-tRNA(Ile)  (mitochondrion)
   Genes: RHTO_03176
   Note: Included by getModelFromHomology

17. leucyl-tRNA synthetase, EC 6.1.1.4
   ATP + L-leucine + tRNA(Leu) => AMP + diphosphate + Leu-tRNA(Leu)  (cytoplasm)
   Genes: RHTO_06477
   Note: Included by getModelFromHomology

18. lysyl-tRNA synthetase, EC 6.1.1.6
   ATP + L-lysine + tRNA(Lys) => AMP + diphosphate + Lys-tRNA(Lys)  (cytoplasm)
   Genes: RHTO_06035
   Note: Included by getModelFromHomology

19. lysyl-tRNA synthetase, EC 6.1.1.6
   ATP + L-lysine + tRNA(Lys) => AMP + diphosphate + Lys-tRNA(Lys)  (mitochondrion)
   Genes: RHTO_06035
   Note: Included by getModelFromHomology

20. methionyl-tRNA synthetase, EC 6.1.1.10
   ATP + L-methionine + tRNA(Met) => AMP + diphosphate + Met-tRNA(Met)  (cytoplasm)
   Genes: RHTO_06168
   Note: Included by getModelFromHomology

21. methionyl-tRNA synthetase, EC 6.1.1.10
   ATP + L-methionine + tRNA(Met) => AMP + diphosphate + Met-tRNA(Met)  (mitochondrion)
   Genes: RHTO_03139
   Note: Included by getModelFromHomology

22. phenylalanyl-tRNA synthetase, EC 6.1.1.20
   ATP + L-phenylalanine + tRNA(Phe) => AMP + diphosphate + Phe-tRNA(Phe)  (cytoplasm)
   Genes: RHTO_04871 and RHTO_06273
   Note: Included by getModelFromHomology

23. phenylalanyl-tRNA synthetase, EC 6.1.1.20
   ATP + L-phenylalanine + tRNA(Phe) => AMP + diphosphate + Phe-tRNA(Phe)  (mitochondrion)
   Genes: RHTO_04447
   Note: Included by getModelFromHomology

24. prolyl-tRNA synthetase, EC 6.1.1.15
   ATP + L-proline + tRNA(Pro) => AMP + diphosphate + H+ + Pro-tRNA(Pro)  (cytoplasm)
   Genes: RHTO_00794
   Note: Included by getModelFromHomology

25. seryl-tRNA synthetase, EC 6.1.1.11
   ATP + L-serine + tRNA(Ser) => AMP + diphosphate + Ser-tRNA(Ser)  (cytoplasm)
   Genes: RHTO_01083 or RHTO_06886
   Note: Included by getModelFromHomology

26. threonyl-tRNA synthetase, EC 6.1.1.3
   ATP + L-threonine + tRNA(Thr) => AMP + diphosphate + Thr-tRNA(Thr)  (cytoplasm)
   Genes: RHTO_00152
   Note: Included by getModelFromHomology

27. threonyl-tRNA synthetase, EC 6.1.1.3
   ATP + L-threonine + tRNA(Thr) => AMP + diphosphate + Thr-tRNA(Thr)  (mitochondrion)
   Genes: RHTO_00152
   Note: Included by getModelFromHomology

28. tryptophanyl-tRNA synthetase, EC 6.1.1.2
   ATP + L-tryptophan + tRNA(Trp) => AMP + diphosphate + Trp-tRNA(Trp)  (cytoplasm)
   Genes: RHTO_08139
   Note: Included by getModelFromHomology

29. tryptophanyl-tRNA synthetase, EC 6.1.1.2
   ATP + L-tryptophan + tRNA(Trp) => AMP + diphosphate + Trp-tRNA(Trp)  (mitochondrion)
   Genes: RHTO_03153
   Note: Included by getModelFromHomology

30. tyrosyl-tRNA synthetase, EC 6.1.1.1
   ATP + L-tyrosine + tRNA(Tyr) => AMP + diphosphate + Tyr-tRNA(Tyr)  (cytoplasm)
   Genes: RHTO_02643
   Note: Included by getModelFromHomology

31. tyrosyl-tRNA synthetase, EC 6.1.1.1
   ATP + L-tyrosine + tRNA(Tyr) => AMP + diphosphate + Tyr-tRNA(Tyr)  (mitochondrion)
   Genes: RHTO_06171
   Note: Included by getModelFromHomology

32. valyl-tRNA synthetase, EC 6.1.1.9
   ATP + L-valine + tRNA(Val) => AMP + diphosphate + Val-tRNA(Val)  (cytoplasm)
   Genes: RHTO_02531
   Note: Included by getModelFromHomology

33. valyl-tRNA synthetase, EC 6.1.1.9
   ATP + L-valine + tRNA(Val) => AMP + diphosphate + Val-tRNA(Val)  (mitochondrion)
   Genes: RHTO_02531
   Note: Included by getModelFromHomology

Genes: RHTO_06064, RHTO_05040, RHTO_02671, RHTO_04575, RHTO_02304, RHTO_01051, RHTO_07717, RHTO_04465, RHTO_03621, RHTO_08040, RHTO_08004, RHTO_03126, RHTO_00221, RHTO_04405, RHTO_03176, RHTO_06477, RHTO_06035, RHTO_06168, RHTO_03139, RHTO_04871, RHTO_06273, RHTO_04447, RHTO_00794, RHTO_01083, RHTO_06886, RHTO_00152, RHTO_08139, RHTO_03153, RHTO_02643, RHTO_06171, RHTO_02531

Subsystem: Aminoacyl-tRNA biosynthesis